Nitrate reduction (assimilation) in Escherichia coli O6:H1 (strain CFT073 / ATCC 700928 / UPEC)

Class: Nitrogen metabolism

Member: Cytochrome c-552, gene nrfA (c5066), UniProt Q8CVI1, EC 1.7.2.2
  6 Fe(III)-[cytochrome c] + NH4(+) + 2 H2O = 6 Fe(II)-[cytochrome c] + nitrite + 8 H(+) [RHEA:13089]
  Cofactors: Ca(2+), heme c
  Location: Periplasm
  Function: Catalyzes the reduction of nitrite to ammonia, consuming six electrons in the process.
  Evidence for the pathway: by sequence model
